Organism: Cryptosporidium muris RN66
Source: Library of Apicomplexan Metabolic Pathways (LAMP)

Enzymes:
- Dolichyl-phosphate beta-glucosyltransferase (ALG5); EC Number: 2.4.1.117; Gene id: Missing in annotation
- Dolichyl-diphosphooligosaccharide-protein glycotransferase (STT); EC Number: 2.4.1.119; Gene id: CMU_007850
- Dolichyl-diphosphooligosaccharide-protein glycotransferase (STT); EC Number: 2.4.1.119; Gene id: CMU_013170
- Mannosyltransferase (ALG3/9/12); EC Number: 2.4.1.130 (Entry transferred to 2.4.1.258, 2.4.1.259, 2.4.1.260 & 2.4.1.261); Gene id: CMU_016380
- alpha-1,2-mannosyltransferase (ALG11); EC Number: 2.4.1.131; Gene id: Missing in annotation
- Mannosyltransferase (ALG2); EC Number: 2.4.1.132; 2.4.1.257; Gene id: CMU_034900
- N-acetylglucosaminyldiphospho dolichol N-acetylglucosaminyltransferase (ALG14); EC Number: 2.4.1.141; Gene id: CMU_005550
- Chitobiosyldiphosphodolichol beta-mannosyltransferase (ALG1); EC Number: 2.4.1.142; Gene id: CMU_033850
- Dol-P-Glc:Glc1-Man9-GlcNAc2-PP -Dol alpha-1,3-glucosyltransferase (ALG8)
- EC Number: 2.4.1.265; Gene id: Missing in annotation
- other listed genes: 
- EC Number: 2.4.1.267; Gene id: Missing in annotation
- Dolichyl-phosphate beta-D-mannosyltransferase (DPM1); EC Number: 2.4.1.83; Gene id: CMU_039780
- Farnesyltransferase; EC Number: 2.5.1.29; Gene id: CMU_028740
- Dolichol kinase; EC Number: 2.7.1.108; Gene id: CMU_013270
- UDP-N-acetylglucosamine-dolichyl-phosphate N-acetylglucosaminephospho transferase (ALG7); EC Number: 2.7.8.15; Gene id: CMU_039560
- Glucan 1,3-alpha-glucosidase (GANAB); EC Number: 3.2.1.84; Gene id: CMU_043240
- Dolichyldiphosphatase; EC Number: 3.6.1.43; Gene id: CMU_011730

The pathway described above is: N-Glycan biosynthesis

The term ‘Glycan’ refers to oligosaccharides or polysaccharides. They also refer to glycoconjugates such as glycolipids and glycoproteins. Two different types of glycans attached to proteins are N-glycans and O-glycans. N-glycans, more precisely N-linked glycans are attached to the Asp residue of the tripeptide sequence of Asp-X-Ser/Thr (X is any amino acid except Pro) of proteins. In most eukaryotes, the N-glycan anchors are derived from a 14-sugar oligosaccharide containing 9 mannose, 3 glucose and 2 N-acetylglucosamine molecules. This process begins with the addition of 2 N-acetylglucosamine to dolichyl-phosphate in the cytoplasmic side of endoplasmic reticulum membrane. After the addition of 2 N-acetylglucosamine and 5 mannose residues, the remaining process continues in the internal side of ER. Then the enzyme oligosaccharide-protein glycosyltransferase links this glycan anchor to the above mentioned Asp residue of polypeptides in the lumen of ER. The glycan anchor can then be processed (by trimming and extension of sugar residues) to produce various types of N-glycans. This process takes place in golgi apparatus. The main processing includes removal of glucose and mannose residues and addition of N-acetylglucosamine, N-acetylneuraminic acid and fucose residues. The attachment of the glycan anchors is important for the proper folding of many proteins.
Of the enzymes required for the incorporation of 9 mannose, 2 N-acetylglucosamine and 3 glucose residues, the enzymes for the incorporation of second N-acetylglucosamine and third glucose residues are missing in Cryptosporidium parvum and Cryptosporidium hominis, whereas the enzymes for the incorporation of all three glucose residues and the second N-acetylglucosamine residues are missing in Cryptosporidium muris genome. The comparison to the N-glycan biosynthesis pathway of Toxoplasma gondii showed that the last two enzymes in T. gondii pathway catalysing the removal of 4 mannose residues and the addition of third N-acetylglucosamine residue are absent in Cryptosporidium species.
Dol-P-Glc:Man9-GlcNAc2-PP-Dol alpha-1,3-glucosyltransferase (ALG6)

Sources and fates of metabolites:
- substrate Dolichol, from Host
- substrate Isopentenyl-PP, from Host
- substrate UDP-Glucose, from Starch metabolism
- product Glucose, used in Glycolysis, Starch metabolism
- substrate UDP-N-acetyl-glucosamine, from Aminosugars metabolism
- substrate GDP-D-mannose, from Mannose and fructose metabolism
